Curated chemical-gene interactions, Comparative Toxicogenomics Database
Organism: Bos taurus

Interactions in context:
- the compound promotes the reaction [gamma-Aminobutyric Acid results in increased activity of [GABRA1 protein co-treated with GABRB1 protein]] (PMID 16569037)

Compound: 7-hydroxy-7-methyl-3-methylene-1-octene (MeSH C534316)
